znf365 (ZFIN:ZDB-GENE-131121-260)
Organism: Danio rerio
Type: Gene Ontology causal activity model

Annotated activities:
- znf365 has lipid antigen binding [PMID 29042450]
- znf365 has lipopolysaccharide binding [PMID 29042450]
- znf365 acts causally upstream of or within defense response to Gram-negative bacterium [PMID 29042450]